R 59949
Mus musculus, Comparative Toxicogenomics Database, MeSH C058544

Interactions in context:
- R 59949 inhibits the reaction [Oxygen deficiency results in increased expression of CCL2 protein] (PMID 23043544)

Effects on cell and tissue processes:
- [R 59949 results in decreased positive regulation of transcription from RNA polymerase II promoter in response to hypoxia] which results in decreased susceptibility to cobaltous chloride, in Brain (PMID 23043544)
- [R 59949 results in decreased positive regulation of transcription from RNA polymerase II promoter in response to hypoxia] which results in decreased susceptibility to Fingolimod Hydrochloride, in Brain (PMID 23043544)
- [R 59949 results in decreased positive regulation of transcription from RNA polymerase II promoter in response to hypoxia] which results in decreased susceptibility to Oxygen deficiency, in Brain (PMID 23043544)
